Pathway figure: The corticolimbic circuit integrates motivationally salient information, including pain, and makes decisions about action selection
Paper: Reward and motivation in pain and pain relief. Edita Navratilova, et al. Nat Neurosci. 2014 Oct;17(10):1304-1312. PMC4301417, F1

Caption: The corticolimbic circuit integrates motivationally salient information, including pain, and makes decisions about action selection. The NAc receives afferent nociceptive information through connections with the thalamus, parabrachial area (PB), amygdala (Amy) and ACC. Direct projections from the spinal cord to the NAc may be postulated on the basis of findings in rodents (red lines). VTA dopaminergic inputs to the NAc signal saliency, as well as the value of pain or relief. Corticostriatal connections from prefrontal, orbitofrontal and anterior cingulate cortices contribute to affective, emotional and cognitive control of pain perception and are involved in motivational decision-making. In the NAc, glutamatergic outputs from the amygdala converge on dopaminergic terminals from the VTA and influence motivated behavior in response to stress and anxiety (black lines). A descending pathway from the NAc that can modulate spinal nociceptive signals, possibly via the RVM, has been suggested (gold dotted line). Chronic pain states are characterized by anatomical and functional reorganization of the corticolimbic circuit, including changes in gray matter density in the PFC, ACC and NAc and increased functional connectivity between the PFC and NAc.
